Pyruvate metabolism; rn00630 Glyoxylate and dicarboxylate metabolism; rn01100 Metabolic pathways; rn01120 Microbial metabolism in diverse environments; rn01200 Carbon metabolism in Acinetobacter baumannii ATCC 19606 = CIP 70.34 = JCM 6841
Subsystem of Curated model of A. baumannii ATCC 19606 (BioModels MODEL2406250008), a genome-scale metabolic model of Acinetobacter baumannii ATCC 19606 = CIP 70.34 = JCM 6841. It holds 1 reaction and 1 gene.

1. acetyl-CoA:glyoxylate C-acetyltransferase (thioester-hydrolysing, carboxymethyl-forming) (R00472), EC 2.3.3.9
   Acetyl-CoA + Glyoxylate + H2O -> (S)-Malate + CoA  (cytoplasm)
   Genes: PROKKA_03077